ModelSEED biochemistry: compounds

UDP-4-acetamido-4,6-dideoxy-alpha-L-galactose (cpd33239): formula C17H25N3O16P2, charge -2, mass 589.342; SMILES CC(=O)N[C@H]1[C@@H](O)[C@H](O)[C@H](OP(=O)([O-])OP(=O)([O-])OC[C@H]2O[C@@H](n3ccc(=O)[nH]c3=O)[C@H](O)[C@@H]2O)O[C@H]1C; InChIKey DLRKUVQEYJDSJR-VOTSWAKWSA-L; MetaCyc CPD-20821; reaction: (E)-4-(2-isocyanovinyl)phenol + UDP-4-acetamido-4,6-dideoxy-alpha-L-galactose <=> UDP + H+ + N-[(2S,3S,4R,5S,6R)-4,5-dihydroxy-6-{4-[(E)-2-isocyanoethenyl]phenoxy}-2-methyloxan-3-yl]acetamide (rxn41632)
allitol (cpd33240): formula C6H14O6, charge 0, mass 182.173; SMILES OC[C@@H](O)[C@@H](O)[C@@H](O)[C@@H](O)CO; InChIKey FBPFZTCFMRRESA-FBXFSONDSA-N; MetaCyc CPD-15703
5-hydroxy-a-6-deoxytetracycline (cpd33245): formula C22H23N2O8, charge -1, mass 443.432; SMILES C[C@H]1c2cccc(O)c2C([O-])=C2C(=O)[C@]3(O)C(=O)C(C(N)=O)=C([O-])[C@@H]([NH+](C)C)[C@@H]3[C@@H](O)[C@@H]21; InChIKey RPRXAHFLWOCXQL-AKNGSSGZSA-M; synonyms doxycycline; MetaCyc CPD-19256
N'-[4-(dimethylamino)naphthalen-1-yl]cyclohexanecarboximidamide (cpd33247): formula C19H26N3, charge 1, mass 296.434; SMILES CN(C)c1ccc([NH+]=C(N)C2CCCCC2)c2ccccc12; InChIKey QXXLWRXCRFAUQS-UHFFFAOYSA-O; synonyms Ncd-4; MetaCyc CPD-21334
3-amino-4-hydroxybenzoate-adenylate (cpd33249): formula C17H18N6O9P, charge -1, mass 481.338; SMILES Nc1cc(C(=O)OP(=O)([O-])OC[C@H]2O[C@@H](n3cnc4c(N)ncnc43)[C@H](O)[C@@H]2O)ccc1O; InChIKey RAKNJTPSSKGACV-XNIJJKJLSA-M; MetaCyc CPD-18767; reaction: ATP + H+ + 3,4-AHBA <=> PPi + 3-amino-4-hydroxybenzoate-adenylate (rxn45848)
8,14-secogammacera-8(26),14(27)-diene-3beta,21alpha-diol (cpd33251): formula C30H50O2, charge 0, mass 442.724; SMILES C=C1CC[C@H]2C(C)(C)[C@@H](O)CC[C@]2(C)[C@H]1CC[C@H]1C(=C)CC[C@H]2C(C)(C)[C@@H](O)CC[C@]12C; InChIKey GESZMTVZGWZBPW-IHIDZKKCSA-N; synonyms (+)-alpha-onocerin; (2S,4aR,5S,8aR)-5-{2-[(1S,4aR,6S,8aR)-6-hydroxy-5,5,8a-trimethyl-2-methylenedecahydronaphthalen-1-yl]ethyl}-1,1,4a-trimethyl-6-methylenedecahydronaphthalen-2-ol; (3beta,21alpha)-8,14-secogammacera-8(26),14(27)-diene-3,21-diol; alpha-onocerin; MetaCyc CPD-20475; ChEBI 138303; reaction: (21S)-21,22-epoxypolypoda-8(26)-13,17-trien-3beta-ol => 8,14-secogammacera-8(26),14(27)-diene-3beta,21alpha-diol (rxn43526)
vindorosine (cpd33253): formula C24H31N2O5, charge 1, mass 427.519; SMILES CC[C@]12C=CC[NH+]3CC[C@@]4(c5ccccc5N(C)C4[C@@](O)(C(=O)OC)[C@@H]1OC(C)=O)[C@@H]32; InChIKey SASWULSUPROHRT-LZUIEUJZSA-O; MetaCyc CPD-19895; reaction: Acetyl-CoA + deacetylvindorosine <=> CoA + vindorosine (rxn48393)
beta-D-perosamine (cpd33254): formula C6H14NO4, charge 1, mass 205.21; SMILES C[C@H]1O[C@@H](O)[C@@H](O)[C@@H](O)[C@@H]1[NH3+]; InChIKey RJKBJEZZABBYBA-RWOPYEJCSA-O; MetaCyc CPD-15613
arbekacin 2''-phosphate (cpd33256): formula C22H48N6O13P, charge 3, mass 635.627; SMILES [NH3+]CC[C@H](O)C(=O)N[C@@H]1C[C@H]([NH3+])[C@@H](O[C@H]2O[C@H](C[NH3+])CC[C@H]2[NH3+])[C@H](O)[C@H]1O[C@H]1O[C@H](CO)[C@@H](O)[C@H]([NH3+])[C@H]1OP(=O)([O-])[O-]; InChIKey LSGFDPXVLWDLSF-VGNKJVEZSA-Q; MetaCyc CPD-18050; reaction: GTP + arbekacin <=> GDP + H+ + arbekacin 2''-phosphate (rxn41523)
8-phenyloctanoate (cpd33258): formula C14H19O2, charge -1, mass 219.303; SMILES O=C([O-])CCCCCCCc1ccccc1; InChIKey VZECIAZMSHBQOC-UHFFFAOYSA-M; MetaCyc CPD-20695; reaction: ATP + CoA + 8-phenyloctanoate <=> PPi + AMP + 8-phenyloctanoyl-CoA (rxn58111)
adhyperforin (cpd33260): formula C36H53O4, charge -1, mass 550.82; SMILES CCC(C)C(=O)[C@]12C(=O)[C@](CC=C(C)C)(C[C@H](CC=C(C)C)[C@@]1(C)CCC=C(C)C)C(=O)C(CC=C(C)C)=C2[O-]; InChIKey DHPDSOCOUJHGHE-ACJQSPJVSA-M; MetaCyc CPD-14533; reaction: DMAPP + Geranyldiphosphate + deoxyhumulone <=> 2 PPi + H+ + adhyperforin (rxn43908)
sirodesmin PL (cpd33263): formula C20H26N2O8S2, charge 0, mass 486.554; SMILES CC(=O)O[C@H]1[C@]2(O)C[C@]34SS[C@](CO)(C(=O)N3[C@@H]2C[C@]12O[C@H](C)C(C)(C)C2=O)N(C)C4=O; InChIKey KTAIGLOGMSQPCG-OQIMMBKLSA-N; MetaCyc CPD-16655
C90 dolichol diphosphate (cpd33264): formula C90H148O7P2, charge -2, mass 1403.095; SMILES CC(C)=CCC/C(C)=C/CC/C(C)=C/CC/C(C)=C\CC/C(C)=C\CC/C(C)=C\CC/C(C)=C\CC/C(C)=C\CC/C(C)=C\CC/C(C)=C\CC/C(C)=C\CC/C(C)=C\CC/C(C)=C\CC/C(C)=C\CC/C(C)=C\CC/C(C)=C\CC/C(C)=C\CCC(C)CCOP(=O)([O-])OP(=O)([O-])O; InChIKey MXJGJGMXCFNVGK-DNHVWNSXSA-L; synonyms dolichol-18 diphosphate; MetaCyc CPD-17849
4-O-phospho-alpha-Kdo8N-(2->6)-lipid IVA (cpd33268): formula C76H138N3O32P3, charge -6, mass 1698.848; SMILES CCCCCCCCCCC[C@@H](O)CC(=O)N[C@H]1[C@H](OC[C@H]2O[C@H](OP(=O)([O-])[O-])[C@H](NC(=O)C[C@H](O)CCCCCCCCCCC)[C@@H](OC(=O)C[C@H](O)CCCCCCCCCCC)[C@@H]2O)O[C@H](CO[C@]2(C(=O)[O-])C[C@@H](OP(=O)([O-])[O-])[C@@H](O)[C@@H]([C@H](O)C[NH3+])O2)[C@@H](OP(=O)([O-])[O-])[C@@H]1OC(=O)C[C@H](O)CCCCCCCCCCC; InChIKey ZSEMEZNMCGDQGV-ACUQGRCXSA-H; MetaCyc CPD-18066; reaction: ATP + alpha-Kdo8N-(2->6)-lipid IVA <=> ADP + H+ + 4-O-phospho-alpha-Kdo8N-(2->6)-lipid IVA (rxn47134)
3-O-(6-O-malonyl-beta-D-glucopyranosyl)-7-O-(6-O-(4-O-(6-O-caffeyl-beta-D-glucopyranosyl) caffeyl)-beta-D-glucopyranosyl)-3'-O-(6-O-caffeyl-beta-D-glucopyranosyl) delphinidin (cpd33269): formula C69H69O39, charge -1, mass 1522.281; SMILES O=C([O-])CC(=O)OC[C@H]1O[C@@H](Oc2cc3c(=O)cc(O[C@@H]4O[C@H](COC(=O)/C=C/c5ccc(O[C@@H]6O[C@H](COC(=O)C=Cc7ccc(O)c(O)c7)[C@@H](O)[C@H](O)[C@H]6O)c(O)c5)[C@@H](O)[C@H](O)[C@H]4O)cc-3oc2-c2cc(O)c(O)c(O[C@@H]3O[C@H](C[O+]=C([O-])C=Cc4ccc(O)c(O)c4)[C@@H](O)[C@H](O)[C@H]3O)c2)[C@H](O)[C@@H](O)[C@@H]1O; InChIKey XSPNDEMAMJLUAG-IMMQKXPLSA-M; synonyms cinerarin; MetaCyc CPD-16595
(-)-alpha-barbatene (cpd33271): formula C15H24, charge 0, mass 204.355; SMILES CC1=CC[C@@]2(C)C[C@@H]1[C@@]1(C)CCC[C@@]21C; InChIKey RMKQBFUAKZOVPQ-XQLPTFJDSA-N; MetaCyc CPD-20168
beta-heptaprene (cpd33272): formula C35H56, charge 0, mass 476.827; SMILES C=CC(=C)CC/C=C(\C)CC/C=C(\C)CC/C=C(\C)CC/C=C(\C)CC/C=C(\C)CCC=C(C)C; InChIKey YNWDINKHLIWBQT-YDTSVZKTSA-N; synonyms (6E,10E,14E,18E,22E)-7,11,15,19,23,27-hexamethyl-3-methylideneoctacosa-1,6,10,14,18,22,26-heptaene; MetaCyc CPD-20443; ChEBI 138228; reaction: all-trans-Heptaprenyl diphosphate => PPi + beta-heptaprene (rxn45553)
2-(3,4-dihydroxy-5-methoxyphenyl)-3,7-dihydroxy-5-methoxychromenium (cpd33276): formula C17H14O7, charge 0, mass 329.285; SMILES COc1cc(C2OC3=CC(=O)[CH-]C(=[O+]C)C3=CC2=O)cc(O)c1O; InChIKey AVYMIUNNSWUCRZ-UHFFFAOYSA-N; synonyms europinidin; MetaCyc CPD-15050
1,2-dipalmitoyl-3-O-(alpha-D-glucopyranosyl(1->2)-O-alpha-D-glucopyranosyl)-sn-glycerol (cpd33278): formula C47H88O15, charge 0, mass 893.203; SMILES CCCCCCCCCCCCCCCC(=O)OC[C@H](CO[C@H]1O[C@H](CO)[C@@H](O)[C@H](O)[C@H]1O[C@H]1O[C@H](CO)[C@@H](O)[C@H](O)[C@H]1O)OC(=O)CCCCCCCCCCCCCCC; InChIKey OYTDNTCWNTUTNP-RYJALDHCSA-N; MetaCyc CPD-18817
Gly-Pan (cpd33281): formula C10H20N2O4S, charge 0; SMILES CC(C)(CO)[C@@H](O)C(=O)NCC(=O)NCCS; InChIKey YKYKPPNTDIEZES-QMMMGPOBSA-N; synonyms N-pantoylglycyl-2-aminoethanethiol; MetaCyc CPD0-2596
furaquinocin D (cpd33284): formula C22H26O6, charge 0, mass 386.444; SMILES COC1=C(C)C(=O)c2c(cc(O)c3c2OC(C)C3(C)C(O)CC=C(C)C)C1=O; InChIKey HVPDKSONVUABMQ-UHFFFAOYSA-N; MetaCyc CPD-16660
2,4-dimethyl-icos-11-enoate (cpd33285): formula C22H41O2, charge -1, mass 337.565; SMILES CCCCCCCC/C=C/CCCCCCC(C)CC(C)C(=O)[O-]; InChIKey SJEIGDMHZJBFMN-VAWYXSNFSA-M; synonyms (11E)-2,4-dimethyl-icos-11-enoate; 2,4-dimethyl-icos-11-enoic acid; MetaCyc CPD-18592
GlcNAc-1,6-anhMurNAc-L-Ala-gamma-D-Glu-DAP-D-Ala-D-Ala (cpd33287): formula C40H62N8O21, charge -2; SMILES CC(=O)N[C@H]1[C@H](O[C@@H]2C3COC(O3)[C@H](NC(C)=O)[C@H]2O[C@H](C)C(=O)N[C@@H](C)C(=O)N[C@H](CCC(=O)N[C@@H](CCC[C@@H]([NH3+])C(=O)[O-])C(=O)N[C@H](C)C(=O)N[C@H](C)C(=O)[O-])C(=O)[O-])O[C@H](CO)[C@@H](O)[C@@H]1O; InChIKey XHMAKYORQAVSPY-OLNZRLOASA-L; MetaCyc CPD0-2583
aurachin A (cpd33289): formula C25H33NO3, charge 0, mass 395.541; SMILES CC(C)=CCC/C(C)=C/CCC(C)(O)[C@@H]1Cc2c(c(C)[n+]([O-])c3ccccc23)O1; InChIKey ZEUIHPOXFICJIT-QOSXKSOISA-N; MetaCyc CPD-15911; reaction: H+ + aurachin B epoxide <=> aurachin A (rxn45516)
mitomycin B (cpd33290): formula C16H19N3O6, charge 0, mass 348.335; SMILES COC1=C(C)C(=O)C2=C(C1=O)[C@H](COC(N)=O)[C@@]1(O)[C@@H]3[C@H](CN21)N3C; InChIKey UZUUQCBCWDBYCG-DQRAMIIBSA-N; MetaCyc CPD-17521; reaction: S-Adenosyl-homocysteine + mitomycin B => S-Adenosyl-L-methionine + H+ + 6-demethylmitomycin B (rxn45956)
(9Z,11E,13E,15Z)-octadecatetra-9,11,13,15-enoate (cpd33291): formula C18H27O2, charge -1, mass 275.41; SMILES CC\C=C/C=C/C=C/C=C\CCCCCCCC(=O)[O-]; InChIKey IJTNSXPMYKJZPR-ZSCYQOFPSA-M; synonyms cis-parinarate; alpha-parinarate; alpha-parinaric acid; MetaCyc CPD-17408
torvoside M (cpd33293): formula C39H62O13, charge 0, mass 738.911; SMILES C[C@H]1CC[C@@]2(OC1)O[C@H]1C[C@H]3[C@@H]4CC=C5C[C@@H](O[C@@H]6O[C@H](CO[C@@H]7O[C@H](CO)[C@@H](O)[C@H](O)[C@H]7O)[C@@H](O)[C@H](O)[C@H]6O)CC[C@]5(C)[C@H]4CC[C@]3(C)[C@H]1[C@@H]2C; InChIKey JPULJZKBLHBIRV-NQGJSVSUSA-N; MetaCyc CPD-15883
(5, 9,12,15)-coniferonic acid (cpd33297): formula C18H27O2, charge -1, mass 275.41; SMILES CC/C=C\C/C=C\C/C=C\CC/C=C\CCCC(=O)[O-]; InChIKey DNOBNGNBPVOMLW-XRPCLMINSA-M; synonyms (5Z,9Z,12Z,18Z)-octadecatetra-5,9,12,15-enoate; coniferonate; coniferonic acid; MetaCyc CPD-14868
(8Z,11Z)-eicosa-8,11-dienoate (cpd33298): formula C20H35O2, charge -1, mass 307.495; SMILES CCCCCCCC/C=C\C/C=C\CCCCCCC(=O)[O-]; InChIKey XUJWOMMOEOHPFP-UTJQPWESSA-M; synonyms (8Z,11Z)-icosa-8,11-dienoate; (8Z,11Z)-icosadienoate; (8Z,11Z)-icosadienoic acid; MetaCyc CPD-17187
Te(VI) (cpd33299): formula O4Te, charge -2, mass 191.598; SMILES O=[Te](=O)([O-])[O-]; InChIKey XHGGEBRKUWZHEK-UHFFFAOYSA-L; synonyms TeO42-; tellurate; tetraoxotellurate(2-); tetraoxotellurate(VI); MetaCyc CPD-20970
10alpha-hydroxymelleolide (cpd33300): formula C23H28O7, charge 0, mass 416.47; SMILES Cc1cc(O)cc(O)c1C(=O)O[C@@H]1C[C@]2(C)[C@@H]3[C@H](C=C(C=O)[C@]12O)CC(C)(C)[C@@H]3O; InChIKey VNRLQDGXGABKPC-METLCYJQSA-N; MetaCyc CPD-20192
C65 dolichol diphosphate (cpd33302): formula C65H108O7P2, charge -2, mass 1062.504; SMILES CC(C)=CCC/C(C)=C/CC/C(C)=C/CC/C(C)=C\CC/C(C)=C\CC/C(C)=C\CC/C(C)=C\CC/C(C)=C\CC/C(C)=C\CC/C(C)=C\CC/C(C)=C\CC/C(C)=C\CCC(C)CCOP(=O)([O-])OP(=O)([O-])O; InChIKey WNYCFXWYKOQIJE-RNQKJOTESA-L; synonyms dolichol-13 diphosphate; MetaCyc CPD-17854
Nalpha,Nepsilon-diacetyl-lysyl-D-alanine (cpd33303): formula C13H22N3O5, charge -1, mass 300.334; SMILES CC(=O)NCCCC[C@H](NC(C)=O)C(=O)N[C@H](C)C(=O)[O-]; InChIKey GREPICCJTJBJKO-KCJUWKMLSA-M; synonyms diacetyl-lys-D-ala; MetaCyc CPD-20746; reaction: H2O + diacetyl-L-lys-D-ala-D-ala <=> D-Alanine + Nalpha,Nepsilon-diacetyl-lysyl-D-alanine (rxn41270)
aldehydo-D-rhamnose (cpd33304): formula C6H12O5, charge 0, mass 164.158; SMILES C[C@@H](O)[C@@H](O)[C@H](O)[C@H](O)C=O; InChIKey PNNNRSAQSRJVSB-KVTDHHQDSA-N; MetaCyc CPD-15406
(2S)-2-pentanol (cpd33305): formula C5H12O, charge 0, mass 88.149; SMILES CCC[C@H](C)O; InChIKey JYVLIDXNZAXMDK-YFKPBYRVSA-N; synonyms (2S)-pentan-2-ol; MetaCyc CPD-19082
bee venom melittin (cpd33307): formula C131H235N39O31, charge 6, mass 2852.54; SMILES CC[C@H](C)[C@H](NC(=O)C[NH3+])C(=O)NCC(=O)N[C@@H](C)C(=O)N[C@H](C(=O)N[C@@H](CC(C)C)C(=O)N[C@@H](CCCC[NH3+])C(=O)N[C@H](C(=O)N[C@@H](CC(C)C)C(=O)N[C@H](C(=O)N[C@H](C(=O)NCC(=O)N[C@@H](CC(C)C)C(=O)N1CCC[C@H]1C(=O)N[C@@H](C)C(=O)N[C@@H](CC(C)C)C(=O)N[C@H](C(=O)N[C@@H](CO)C(=O)N[C@@H](Cc1c[nH]c2ccccc12)C(=O)N[C@H](C(=O)N[C@@H](CCCC[NH3+])C(=O)N[C@@H](CCCNC(N)=[NH2+])C(=O)N[C@@H](CCCC[NH3+])C(=O)N[C@@H](CCCNC(N)=[NH2+])C(=O)N[C@@H](CCC(N)=O)C(=O)N[C@@H](CCC(N)=O)C(N)=O)[C@@H](C)CC)[C@@H](C)CC)[C@@H](C)O)[C@@H](C)O)C(C)C)C(C)C; InChIKey VDXZNPDIRNWWCW-JFTDCZMZSA-T; synonyms forapin; honeybee melittin; melitten; melittin; MetaCyc CPD-16010
3alpha-acetoxy-7alpha,15-dihydroxy-12,13-epoxytrichothec-9-ene (cpd33309): formula C17H24O6, charge 0, mass 324.373; SMILES CC(=O)O[C@@H]1C[C@@]2(C)C3(CO3)C1OC1C=C(C)C[C@@H](O)[C@@]12CO; InChIKey NKCFJIIVGLENIK-DQLSNKIHSA-N; synonyms NX-2; MetaCyc CPD-18599
(4E,8E,10E)-sphinga-4,8-trienine (cpd33310): formula C18H34NO2, charge 1, mass 296.472; SMILES CCCCCCC/C=C/C=C/CC/C=C/[C@@H](O)[C@@H]([NH3+])CO; InChIKey PZVYDNWEQXJZPQ-IYAOGOEGSA-O; MetaCyc CPD-17612